Caption: Figure 6. The relationships between hypoxia, HIF-1, mTOR and geroconversion. (A) Under normoxia, when the cell cycle is arrested, still active mTOR drives cellular senescence. mTOR is activated by nutrients, mitogens, cytokines and oxygen. As a part of geroconversion, mTOR stimulates cytokine secretion. Black lines: stimulatory and inhibitory effects. Blue lines: inactive under normoxia. (B) Under severe hypoxia, the mTOR pathway and geroconversion are partially inhibited. Hypoxia-inducible factor (HIF) is accumulated. HIF-1-dependent cytokine secretion may activate the mTOR pathway in neighboring oxygenated cells. Blue lines, inactive under hypoxia.
Paper: Hypoxia and gerosuppression. Olga V. Leontieva, et al. Cell Cycle. 2012 Nov 1;11(21):3926-3931. PMC3507487, F6
Pathway figure: Hypoxia and gerosuppression
